Reaction: (2'S)-Deoxymyxol 2'-(2,4-di-O-methyl-alpha-L-fucoside) (MNXM1107430) = (3R,2'S)-Myxol 2'-(2,4-di-O-methyl-alpha-L-fucoside) (MNXM738952)
Not balanced or not checked.

The same reaction in each source database:
- ModelSEED: (2'S)-Deoxymyxol 2'-(2,4-di-O-methyl-alpha-L-fucoside) = (3R,2'S)-Myxol 2'-(2,4-di-O-methyl-alpha-L-fucoside)

Names: R07554
EC numbers: 1.14.13.-
Source identifiers: ModelSEED rxn07385
MetaNetX MNXR149972
